MAP1S (Homo sapiens): relations recorded in PhosphoSitePlus

MAP1S has its phosphorylation controlled by CDKL2 [PMID 17287340, 21983960, 24719451, 30266825, 34605059]; CDKL5 [PMID 17287340, 21983960, 24719451, 30266825, 34605059].